3-hydroxy-4-methoxybenzyl alcohol + NADP(+) = isovanillin + NADPH + H(+)
Rhea reaction RHEA:88207

Participants:
- 3-hydroxy-4-methoxybenzyl alcohol: CHEBI:747791; formula C8H10O3, charge 0
- NADP(+) [NADP(3−)]: CHEBI:58349; formula C21H25N7O17P3, charge -3; SMILES NC(=O)c1ccc[n+]([C@@H]2O[C@H](COP(=O)([O-])OP(=O)([O-])OC[C@H]3O[C@@H](n4cnc5c(N)ncnc54)[C@H](OP(=O)([O-])[O-])[C@@H]3O)[C@@H](O)[C@H]2O)c1
- isovanillin: CHEBI:193161; formula C8H8O3, charge 0
- NADPH [NADPH(4−)]: CHEBI:57783; formula C21H26N7O17P3, charge -4; SMILES NC(=O)C1=CN([C@@H]2O[C@H](COP(=O)([O-])OP(=O)([O-])OC[C@H]3O[C@@H](n4cnc5c(N)ncnc54)[C@H](OP(=O)([O-])[O-])[C@@H]3O)[C@@H](O)[C@H]2O)C=CC1
- H(+) [hydron]: CHEBI:15378; formula H, charge 1; SMILES [H+]
Status: approved, chemically balanced.
Specific form of: an aromatic primary alcohol + NADP(+) = an aromatic aldehyde + NADPH + H(+) (RHEA:17761)

Enzymes curated in Swiss-Prot (1 proteins, 1 organisms):
- Homo sapiens (Human): AKR1B10, Aldo-keto reductase family 1 member B10 (O60218; physiological direction right-to-left; experimental; PMID:36966166)

Literature: PMID:36966166
